Caption: Shown is the general quorum sensing scheme for Vibrio campbellii, with a general list of individual and group behaviors observed in Vibrio species. Autoinducer molecules (HAI-1, CAI-1, AI-2) are synthesized by LuxM, CqsA, and LuxS, respectively, and bound by membrane-bound histidine kinase receptors LuxN, CqsS, and LuxPQ, respectively. The histidine kinase receptor HqsK senses nitric oxide. At low cell densities, autoinducer concentrations are low, the receptors are unbound, and the receptors act as kinases to phosphorylate LuxU, the phosphotransfer protein, which phosphorylates LuxO, the response regulator. Phosphorylated LuxO and Sigma-54 activate expression of the five Qrrs, which repress LuxR translation and activate AphA translation, leading to expression of genes for individual behaviors. At high cell densities, binding of autoinducers and/or nitric oxide to the receptors changes their activities to phosphatases, resulting in dephosphorylated LuxO and lack of Qrr expression. Thus, the production of the transcription factor LuxR is maximal, and LuxR activates and represses genes encoding proteins with various functions. LuxR protein homologs in various Vibrio species are listed.
Paper: Amino acid divergence in the ligand binding pocket of Vibrio LuxR/HapR proteins determines the efficacy of thiophenesulfonamide inhibitors. Jane D. Newman, et al. Mol Microbiol. ;116(4):1173-1188. PMC9682466, F1
Pathway figure: Quorum sensing pathway in Vibrio species
